# Acsl, Acyl-CoA synthetase long-chain (Drosophila melanogaster)

Lipid-related gene in the LIPID MAPS Proteome Database (LMP009009). Gene ID 46068. UniProt Q8T3L1, A1Z7H3, A1Z7H2.

Synonyms: 7447; anon-WO0172774.173; CG8732; dAcsl; dFAC; Dmel\CG8732; FACS; FCS; l(2)05847; l(2)44DEa; l(2)7447; l(2)k05304; l(2)SH0465; l(2)SH2 0465
Map Location: 44D3-44D6
KEGG pathways: beta-Oxidation, acyl-CoA synthesis; Fatty acid biosynthesis; Fatty acid degradation; Fatty acid metabolism; Metabolic pathways; Peroxisome
Reactome pathways: Fatty acid, triacylglycerol, and ketone body metabolism; Fatty Acyl-CoA Biosynthesis; Metabolism; Metabolism of lipids and lipoproteins; Synthesis of very long-chain fatty acyl-CoAs; Triglyceride Biosynthesis
GO function: long-chain fatty acid-CoA ligase activity (IEA)
GO process: axon guidance (IMP); early endosome to recycling endosome transport (IMP); negative regulation of BMP signaling pathway (IMP); negative regulation of synaptic growth at neuromuscular junction (IMP); nervous system development (IMP); neurogenesis (IMP); positive regulation of sequestering of triglyceride (IMP); segmentation (IMP); synaptic transmission (IMP)
GO component: cytoplasm (IDA); endoplasmic reticulum (IDA); lipid particle (IDA)
Domains: AMP-binding enzyme C-terminal domain; AMP-binding, conserved site; AMP-dependent synthetase/ligase